acyl-CoA:1-O-alk-1-enyl-glycero-3-phosphocholine 2-O-acyltransferase
KEGG reaction R03109

## Equation
Acyl-CoA + 1-(1-Alkenyl)-sn-glycero-3-phosphocholine <=> CoA + Plasmenylcholine

## Compounds
* CoA (C00010, C21H36N7O16P3S)
* Acyl-CoA (C00040, C22H35N7O17P3SR)
* Plasmenylcholine (C00958, C11H21NO7PR2)
* 1-(1-Alkenyl)-sn-glycero-3-phosphocholine (C04517, C10H22NO6PR)

## Substrate-product pairs
* CoA / Acyl-CoA (RC00004)
* Plasmenylcholine / 1-(1-Alkenyl)-sn-glycero-3-phosphocholine (RC00037)

## Pathways
* Ether lipid metabolism (map00565)

## Enzymes
* plasmalogen synthase (EC 2.3.1.25)

## Cross-references
* RHEA: 10347
